Relations of Homo sapiens PLXNB1 in PhosphoSitePlus, through Pathway Commons

PLXNB1 has its phosphorylation controlled by ERBB2 [PMID 19805522].
PLXNB1 has its state changed by ERBB2 [PMID 15210733, 18025083, 19805522].